HEME DEGRADATION in Cricetulus griseus
Subsystem of iCHOv1, a genome-scale metabolic model of Cricetulus griseus. It holds 3 reactions and 4 genes.

1. Heme oxygenase 1 (HOXG), EC 1.14.99.3
   5 H+ + 3 Nicotinamide adenine dinucleotide phosphate - reduced + 3 O2 + Protoheme C34H30FeN4O4 -> Biliverdin cytosol + Carbon monoxide + Fe2+ + 3 H2O + 3 Nicotinamide adenine dinucleotide phosphate  (cytosol)
   Genes: Hmox1 or Hmox2

2. Nad(p)h biliverdin reductase (BILIRED), EC 1.3.1.24
   Biliverdin cytosol + H+ + Nicotinamide adenine dinucleotide phosphate - reduced -> Bilirubin cytosol + Nicotinamide adenine dinucleotide phosphate  (cytosol)
   Genes: Blvrb or Blvra

3. Nadh biliverdin reductase (BILIRED2), EC 1.3.1.24
   Biliverdin cytosol + H+ + Nicotinamide adenine dinucleotide - reduced -> Bilirubin cytosol + Nicotinamide adenine dinucleotide  (cytosol)
   Genes: Blvrb or Blvra

Genes: Blvrb, Blvra, Hmox1, Hmox2